# putative RNA ligase
KEGG ortholog K14680
EC: 6.5.1.-

Functional classification
* KEGG Orthology (KO) > Not Included in Pathway or Brite > Unclassified: metabolism > Enzymes with EC numbers

References
* Zhelkovsky AM and McReynolds LA. Polynucleotide 3'-terminal phosphate modifications by RNA and DNA ligases. J Biol Chem 289:33608-16 (2014) PMID:25324547
